Drug-Resistant Breast Cancer: Dwelling the Hippo Pathway to Manage the Treatment
Drug-Resistant Breast Cancer: Dwelling the Hippo Pathway to Manage the Treatment. Simran Kaur, et al. Breast Cancer (Dove Med Press). 2021;13:691-700. PMC8685960, F3

Hippo pathway genes in breast cancer progression.

Text mining of the figure suggests these Homo sapiens genes: YAP1, TAFAZZIN, WWTR1, TEAD1, TEAD2, TEAD3, TEAD4, CCN1, CCN2
